PLEKHA2: pathway-derived functional interactions
Reactome functional interaction network. Organism: Homo sapiens.

PLEKHA2 is functionally linked, without direction, to [same complex] PTPN13.